Regulation of actin cytoskeleton
Organism: Rattus norvegicus. WikiPathways WP351.
This pathway was inferred from Homo sapiens pathway WP51(r20783)] with a 90% conversion rate.
Classified as: cell adhesion signaling pathway

A cytoskeleton is a complex, dynamic network of interlinking protein filaments that extends from the cell nucleus to the cell membrane. Actin filaments, composed of the abundant actin protein, are a main component of the cytoskeleton, playing a key role muscle contraction.

Steps of the pathway (the order is not curated; it follows the arrows of the diagram):
1. LPS -> F2
2. F2 -> (Cd14, F2r)
3. Fn1 -> Itga1
4. Itga1 -> (Bcar1, Ptk2, Crk)
5. Itga1 -> Csk
6. Csk -> Grlf1 (Arhgap35)
7. Grlf1 (Arhgap35) -| Rhoa
8. Rhoa -| (RAC1P4, RAC3, LOC442775, Rac1, Rac2)
9. Rhoa -> Rock1
10. Rhoa -> DIAP1
11. (RAC1P4, RAC3, LOC442775, Rac1, Rac2) -> MAPK Signaling pathway (dashed line)
12. (RAC1P4, RAC3, LOC442775, Rac1, Rac2) -> Iqgap1
13. (RAC1P4, RAC3, LOC442775, Rac1, Rac2) -| (Abi2, Nckap1, CYFIP2)
14. (RAC1P4, RAC3, LOC442775, Rac1, Rac2) -> (Pak1, Pak7 (Pak5), Pak2, Pak3, Pak4, Pak6)
15. (RAC1P4, RAC3, LOC442775, Rac1, Rac2) -> Baiap2
16. (RAC1P4, RAC3, LOC442775, Rac1, Rac2) -> Pip4k2a
17. MAPK Signaling pathway -> Gene Expression (dashed line)
18. Iqgap1 -> Adherens junction pathway (dashed line)
19. (Abi2, Nckap1, CYFIP2) -| (c3orf10, Wasf1)
20. (c3orf10, Wasf1) -> Arpc5
21. Arpc5 is linked to (Actb, Actg1)
22. (Pak1, Pak7 (Pak5), Pak2, Pak3, Pak4, Pak6) -> MAPK Signaling pathway (dashed line)
23. (Pak1, Pak7 (Pak5), Pak2, Pak3, Pak4, Pak6) -> (Arhgef7, Arhgef6)
24. (Pak1, Pak7 (Pak5), Pak2, Pak3, Pak4, Pak6) -> Limk1
25. (Pak1, Pak7 (Pak5), Pak2, Pak3, Pak4, Pak6) -| Mylk
26. (Arhgef7, Arhgef6) -> CDC42
27. (Arhgef7, Arhgef6) -| Arhgef1
28. (Arhgef7, Arhgef6) -> (RAC1P4, RAC3, LOC442775, Rac1, Rac2)
29. CDC42 -> MAPK Signaling pathway (dashed line)
30. CDC42 -> DIAP3
31. CDC42 -> Iqgap1
32. CDC42 -> WAS
33. CDC42 -> (Pak1, Pak7 (Pak5), Pak2, Pak3, Pak4, Pak6)
34. DIAP3 -> Baiap2
35. Baiap2 -> Enah
36. Enah -> Actin polymerization (dashed line)
37. WAS -> Arpc5
38. Arhgef1 -> Rhoa
39. Limk1 -| (Cfl2, Cfl1)
40. (Cfl2, Cfl1) -> Stabilization of actin (dashed line)
41. Mylk -> Myl1
42. Baiap2 -> Wasf2
43. Wasf2 -> Arpc5
44. DIAP1 -> Pfn1
45. Pfn1 -> Actin polymerization stress fiber (dashed line)
46. GPCR -> Gng12
47. Gng12 -> Fgd1
48. Gng12 -> (Pak1, Pak7 (Pak5), Pak2, Pak3, Pak4, Pak6)
49. Fgd1 -> CDC42
50. Cd14 -> (Gna13, Gna12)
51. (Gna13, Gna12) -> Arhgef1
52. SOS2 -> RAS
53. RAS -> (Braf, Raf1, Mos)
54. RAS -> PI3K
55. RAS -> Arhgef6
56. PI3K -> PIP3
57. PIP3 -> Vav1
58. Vav1 -> (RAC1P4, RAC3, LOC442775, Rac1, Rac2)
59. Arhgef6 -> (RAC1P4, RAC3, LOC442775, Rac1, Rac2)
60. Braf -> Map2k1
61. Crk -> Dock1
62. Dock1 -> (RAC1P4, RAC3, LOC442775, Rac1, Rac2)
63. (Map2k1, Map2k2) -> (Mapk1, Mapk3, Mapk6, Mapk4)
64. (Mapk1, Mapk3, Mapk6, Mapk4) -| (Rock2, Rock1)
65. (Rock2, Rock1) -> Slc9a1
66. (Rock2, Rock1) -> (Pip4k2b, Pip5k1b, PIP5KL1, PIP5K1A, Pip5k1c, Pip4k2a, Pip4k2c)
67. (Rock2, Rock1) -> Limk1
68. (Rock2, Rock1) -| Ppp1r12a
69. (Rock2, Rock1) -> (Myl1, Myl3)
70. Slc9a1 -> Vil1
71. Vil1 -> Focal adhesion assembly (dashed line)
72. (Pip4k2b, Pip5k1b, PIP5KL1, PIP5K1A, Pip5k1c, Pip4k2a, Pip4k2c) -> PIP2
73. PIP2 -> (Vcl, Actn1)
74. (Vcl, Actn1) -> Focal adhesion assembly (dashed line)
75. (Vcl, Actn1) -> Actin polymerization stress fiber (dashed line)
76. Ppp1r12a -| (Myl1, Myl3)
77. (Myl1, Myl3) -> Actomyosin assembly contraction (dashed line)
78. (Apc, Apc2) -> Arhgef4
79. Arhgef4 -> (RAC1P4, RAC3, LOC442775, Rac1, Rac2)
80. Arhgef7 -> Git1
81. Git1 -| (Rdx, Ezr, Msn, Pxn)
82. (Rdx, Ezr, Msn, Pxn) -> Focal adhesion assembly (dashed line)
83. TMSB4X -> Actin polymerization (dashed line)
84. Pfn1 -> Actin polymerization (dashed line)
85. Pfn1 is linked to (Actb, Actg1)
86. Pip4k2a -> PIP2
87. PIP2 -> Vcl
88. PIP2 -| Gsn
89. Vcl -> Focal complex assembly (dashed line)
90. Gsn -> Stabilization of actin (dashed line)
91. ? -> (Ssh1, Ssh2, Ssh3)
92. (Ssh1, Ssh2, Ssh3) -> (Cfl2, Cfl1)

Also drawn, without a connecting line: (Mras, Nras, Rras2, Rras, Rassf7, Kras); (Pik3c3, Pik3r5, Pik3c2b, Pik3r2, Pik3c2g, Pik3r1, PIK3CA, Pik3c2a, Pik3cb, Pik3r3, Pik3cg, Pik3r4, Pik3cd); (Fgf5, Pdgfa, Fgf10, Fgf9, Fgf7, Fgf14, Fgf3, Fgf12, Egf, Fgf4, Fgf20, Fgf17, Fgf23, Fgf15 (Fgf19), FGF18, Fgf21, Fgf2, Fgf22, Fgf16, Fgf13, Pdgfb, Fgf6, Fgf1, Fgf11, Fgf8); (Chrm3, Chrm2, Chrm1, Bdkrb1, Chrm5, Chrm4, Bdkrb2); (Egfr, Fgfr4, Pdgfrb, Fgfr3, Pdgfra, Fgfr2, Fgfr1); Actb; Actg1; Myh10

Gene products (148): Pip4k2b, Mapk1, Chrm3, Pip5k1b, Gsn, Ssh1, Pak1, Pfn1, Pik3c3, Fgf5, Pdgfa, Fgd1, Pik3r5, Sos2, Baiap2, Iqgap1, Vcl, Fgf10, Arhgef1, Arhgef7, Gna13, Rdx, Myh10, Abi2, Chrm2, Chrm1, Pik3c2b, Fgf9, Egfr, Enah, Ssh2, Arhgap35, Rac3, Wasf2, Pak5, Pip5kl1, Mras, Map2k1, Limk1, Bdkrb1, Fgf7, Vil1, Gna12, Nckap1, Fgf14, Actb, Pik3r2, Pak2, Fgfr4, Fgf3, Chrm5, Fgf12, Cdc42, Tmsb4x, Pik3c2g, Egf, Arhgef4, Bcar1, Mylk, Ssh3, Fgf4, Pik3r1, Pak3, Dock1, Chrm4, Cfl2, Cd14, Pdgfrb, Arpc5, Pik3ca, Ptk2, Fgf20, Fgf17, Rhoa, Slc9a1, Fgfr3, Pik3c2a, Fgf23, Pik3cb, Bdkrb2, Rock2, Fgf19, Fgf18, Pip4k2a, Fgf21, Nras, Fgf2, Pik3r3, Ezr, Rock1, Actg1, Fgf22, Fn1, Fgf16, Pik3cg, Arhgef6, Myl1, Rac1, Braf, Ppp1r12a, Was, Rras2, Pik3r4, Rras, Apc, Rassf7, Pdgfra, Kras, Fgf13, Pip5k1a, Wasf1, Pak4, Actn1, Gng12, Pip5k1c, Sos1, Msn, Crk, Ins2, Itga1, Raf1, Csk, Pip4k2c, Mapk3, Pdgfb, Cyfip2, Myl3, Map2k2, Pxn, Rac2, Ins1, Fgfr2, Pik3cd, Mapk6, Pak6, Apc2, Git1, Cfl1, Mos, Fgf6, Fgf1, F2, F2r, Fgfr1, Fgf11, Fgf8, Vav1, Mapk4

Small molecules: PIP2, Bradykinin, Acetylcholine, LPS, PIP3

Diagram labels: RTK; PI3K; RAS; Chemotactic factor; Chemotatic factor; GPCR; Growth Factor (GF); Filipodia; Focal adhesion pathway; Lamellipodia; stress fiber